Reaction catalysed:
- endohydrolysis of (1->4)-beta-D-glycosidic bonds of heparan sulfate chains in heparan sulfate proteoglycan

Swiss-Prot proteins (5 in 5 organisms):
- Bos taurus (Bovine): HPSE (Q9MYY0)
- Gallus gallus (Chicken): HPSE (Q90YK5)
- Homo sapiens (Human): HPSE (Q9Y251)
- Mus musculus (Mouse): Hpse (Q6YGZ1)
- Rattus norvegicus (Rat): Hpse (Q71RP1)

This is EC 3.2.1.166, heparanase.
Other names: Hpa1 heparanase; HPSE
Class: Hydrolases (EC 3.-.-.-) > Glycosylases (EC 3.2.-.-) > Glycosidases, i.e. enzymes hydrolyzing O- and S-glycosyl compounds (EC 3.2.1.-)
Comments:
- Heparanase cleaves the linkage between a glucuronic acid unit and an N-sulfo glucosamine unit carrying either a 3-O-sulfo or a 6-O-sulfo group.
- Heparanase-1 cuts macromolecular heparin into fragments of 5000-20000 Da.
- The enzyme cleaves the heparan sulfate glycosaminoglycans from proteoglycan core proteins and degrades them to small oligosaccharides.
- Inside cells, the enzyme is important for the normal catabolism of heparan sulfate proteoglycans, generating glycosaminoglycan fragments that are then transported to lysosomes and completely degraded.
- When secreted, heparanase degrades basement membrane heparan sulfate glycosaminoglycans at sites of injury or inflammation, allowing extravasion of immune cells into nonvascular spaces and releasing factors that regulate cell proliferation and angiogenesis.
